MNXR155226: Chlorophyll C2 synthase

Reaction: Chlorophyll c2 + NADPH = Divinylprotochlorophyllide a + hnu + NADP(+)
Not balanced or not checked.
Compounds:
- Chlorophyll c2 (MNXM1092709; biggM:cholphyc2)
- NADPH (MNXM738702; chebi:57783), C21H26N7O17P3, charge -4, SMILES NC(=O)C1=CN([C@@H]2O[C@H](COP(=O)([O-])OP(=O)([O-])OC[C@H]3O[C@@H](N4C=NC5=C4N=CN=C5N)[C@H](OP(=O)([O-])[O-])[C@@H]3O)[C@@H](O)[C@H]2O)C=CC1
- Divinylprotochlorophyllide a (MNXM147096; biggM:dvpchlda)
- hnu (MNXM517; chebi:30212)
- NADP(+) (MNXM5; chebi:58349), C21H25N7O17P3, charge -3, SMILES NC(=O)C1=CC=C[N+]([C@@H]2O[C@H](COP(=O)([O-])OP(=O)([O-])OC[C@H]3O[C@@H](N4C=NC5=C4N=CN=C5N)[C@H](OP(=O)([O-])[O-])[C@@H]3O)[C@@H](O)[C@H]2O)=C1

The same reaction in each source database:
- BiGG CHLPC2S_h (Chlorophyll C2 synthase): H+ + Nicotinamide adenine dinucleotide phosphate - reduced + Chlorophyll c2 = Divinylprotochlorophyllide a + Nicotinamide adenine dinucleotide phosphate + Light
